Regulon: SoxR regulon
Species: Novosphingobium aromaticivorans DSM 12444
Database: RegPrecise 3
Biological process: Superoxide stress response
Effector: Paraquat
Regulator family: MerR
Regulator locus tag: Saro_0954
Regulog: SoxR - Sphingomonadales
Regulator type: Transcription factor
Regulation mode: activator (repressor)
Size: 2 genes in 1 operons
Method: comparative genomics reconstruction; positions are relative to the first gene's start codon

Regulated operons:
- PF00903-nhoA. Site: ATCTCAAGCTAACTTGAGGT at -72 (score 6.2). Genes: PF00903 (Saro_0953): Glyoxalase/bleomycin resistance protein/dioxygenase; nhoA (Saro_0952): N-hydroxyarylamine O-acetyltransferase (EC 2.3.1.118).
